Glutamate 5-kinase (proB, b0242, UniProt P0A7B5); also called Gamma-glutamyl kinase, GK

Organism: Escherichia coli K-12 MG1655
EC: 2.7.2.11
Location: Cytoplasm
General function: Involved in cellular amino acid biosynthetic process
Specific function: Catalyzes the transfer of a phosphate group to glutamate to form glutamate 5-phosphate which rapidly cyclizes to 5- oxoproline

Reactions
Adenosine triphosphate + L-Glutamate <=> ADP + L-Glutamyl 5-phosphate + L-Glutamic acid 5-phosphate
L-Glutamic acid + Adenosine triphosphate + L-Glutamate => Adenosine diphosphate + γ-L-glutamyl 5-phosphate + ADP

Metabolites
Adenosine triphosphate; ADP; L-Glutamate; L-Glutamic acid 5-phosphate; γ-L-glutamyl 5-phosphate

Gene Ontology
Component: cell part; cytoplasm; intracellular part
Function: binding; catalytic activity; glutamate 5-kinase activity; nucleic acid binding; phosphotransferase activity, carboxyl group as acceptor; RNA binding; transferase activity; transferase activity, transferring phosphorus-containing groups
Process: cellular amino acid and derivative metabolic process; cellular amino acid biosynthetic process; cellular amino acid metabolic process; cellular metabolic process; glutamine family amino acid metabolic process; metabolic process; proline biosynthetic process; proline metabolic process

References
PMID 9278503, PMID 6089111, PMID 16738553, PMID 6341601